MNXR129914: reaction in the MetaNetX namespace

Reaction: 1,4,5-Naphthalenetriol (MNXM115757) + NADP(+) (MNXM5) = H(+) (MNXM1) + juglone (MNXM3626) + NADPH (MNXM738702)
Mass and charge balanced.
Compounds:
- 1,4,5-Naphthalenetriol (MNXM115757; chebi:173810), C10H8O3, charge 0, SMILES OC1=CC=CC2=C(O)C=CC(O)=C12
- NADP(+) (MNXM5; chebi:58349), C21H25N7O17P3, charge -3, SMILES NC(=O)C1=CC=C[N+]([C@@H]2O[C@H](COP(=O)([O-])OP(=O)([O-])OC[C@H]3O[C@@H](N4C=NC5=C4N=CN=C5N)[C@H](OP(=O)([O-])[O-])[C@@H]3O)[C@@H](O)[C@H]2O)=C1
- H(+) (MNXM1; mnx:PROTON), H, charge 1, SMILES [H+]
- juglone (MNXM3626; chebi:15794), C10H6O3, charge 0, SMILES O=C1C=CC(=O)C2=C(O)C=CC=C12
- NADPH (MNXM738702; chebi:57783), C21H26N7O17P3, charge -4, SMILES NC(=O)C1=CN([C@@H]2O[C@H](COP(=O)([O-])OP(=O)([O-])OC[C@H]3O[C@@H](N4C=NC5=C4N=CN=C5N)[C@H](OP(=O)([O-])[O-])[C@@H]3O)[C@@H](O)[C@H]2O)C=CC1
EC numbers: 1.1.1; 1.6.5.2 (NAD(P)H dehydrogenase (quinone)); 1.8.1.15 (mycothione reductase); 1.8.1.9 (thioredoxin-disulfide reductase (NADPH))

The same reaction in each source database:
- SABIO-RK 10649: H+ + NADPH + 5-Hydroxy-1,4-naphthoquinone = NADP+ + 1,4,5-Naphthalenetriol
